Pathway: betaine biosynthesis via choline pathway
Organism: Chromohalobacter israelensis (strain ATCC BAA-138 / DSM 3043 / CIP 106854 / NCIMB 13768 / 1H11) (Chromohalobacter salexigens)

Class: Amine and polyamine biosynthesis

Regulator: HTH-type transcriptional regulator BetI 1, gene betI1 (Csal_1516), UniProt Q1QXD9
  Function: Repressor involved in the biosynthesis of the osmoprotectant glycine betaine. It represses transcription of the choline transporter BetT and the genes of BetAB involved in the synthesis of glycine betaine (By similarity).
Regulator: HTH-type transcriptional regulator BetI 2, gene betI2, UniProt Q9L4K2
  Function: Repressor involved in the biosynthesis of the osmoprotectant glycine betaine. It represses transcription of the choline transporter BetT and the genes of BetAB involved in the synthesis of glycine betaine (By similarity).

Sub-pathway: betaine aldehyde from choline (cytochrome c reductase route)
Step 1 of 1: Oxygen-dependent choline dehydrogenase, gene betA, UniProt Q9L4K0, EC 1.1.99.1
  choline + A = betaine aldehyde + AH2 [RHEA:17433]
  betaine aldehyde + NAD(+) + H2O = glycine betaine + NADH + 2 H(+) [RHEA:15305]
  Cofactors: FAD
  Evidence for the pathway: by sequence model
Step 1 of 1: Oxygen-dependent choline dehydrogenase 1, gene betA1 (Csal_1514), UniProt Q1QXE1, EC 1.1.99.1, 1.2.1.8
  choline + A = betaine aldehyde + AH2 [RHEA:17433]
  betaine aldehyde + NAD(+) + H2O = glycine betaine + NADH + 2 H(+) [RHEA:15305]
  Cofactors: FAD
  Function: Involved in the biosynthesis of the osmoprotectant glycine betaine. Catalyzes the oxidation of choline to betaine aldehyde and betaine aldehyde to glycine betaine at the same rate.
  Evidence for the pathway: by sequence model

Sub-pathway: betaine from betaine aldehyde
Step 1 of 1: Betaine aldehyde dehydrogenase, gene betB, UniProt Q9L4K1, EC 1.2.1.8
  betaine aldehyde + NAD(+) + H2O => glycine betaine + NADH + 2 H(+) [RHEA:15305]
  Cofactors: K(+)
  Function: Involved in the biosynthesis of the osmoprotectant glycine betaine. Catalyzes the irreversible oxidation of betaine aldehyde to the corresponding acid.
  Evidence for the pathway: by sequence model
